ALDH9A1 (aldehyde dehydrogenase 9 family, member A1)
Signalling relations curated in SPIKE. Organism: Homo sapiens.

Interacts with: HLA-B (Y2H) [PMID 17145710, 17353931]